sintGEM: Reactions with no subsystem (part 8 of 12)
Organism: Sungouiella intermedia
1939 reactions and 441 genes.

- icosanoyl-CoA [cytoplasm] ⇌ icosanoyl-CoA [endoplasmic reticulum membrane]. icosanoyl-CoA transport, cytoplasm-ER membrane, no gene assigned.
- tetracosanoyl-CoA [cell envelope] ⇌ tetracosanoyl-CoA [cytoplasm]. tetracosanoyl-CoA transport, cell envelope-cytoplasm, no gene assigned.
- tetracosanoyl-CoA [cytoplasm] ⇌ tetracosanoyl-CoA [endoplasmic reticulum]. tetracosanoyl-CoA transport, no gene assigned.
- tetracosanoyl-CoA [cytoplasm] ⇌ tetracosanoyl-CoA [endoplasmic reticulum membrane]. tetracosanoyl-CoA transport, cytoplasm-ER membrane, no gene assigned.
- CoA + ATP + lignoceric acid ⇌ tetracosanoyl-CoA + AMP + diphosphate in the endoplasmic reticulum membrane. fatty-acid--CoA ligase (lignoceric acid), ER membrane, encoded by YBR041W [Seq_1485]. PMID 22345606.
- tetracosanoyl-CoA [lipid particle] ⇌ tetracosanoyl-CoA [cytoplasm]. tetracosanoyl-CoA transport, lipid particle-cytoplasm, no gene assigned.
- hexacosanoyl-CoA [cell envelope] ⇌ hexacosanoyl-CoA [cytoplasm]. hexacosanoyl-CoA transport, cell envelope-cytoplasm, no gene assigned.
- hexacosanoyl-CoA [cytoplasm] ⇌ hexacosanoyl-CoA [endoplasmic reticulum]. hexacosanoyl-CoA transport, no gene assigned.
- hexacosanoyl-CoA [cytoplasm] ⇌ hexacosanoyl-CoA [endoplasmic reticulum membrane]. hexacosanoyl-CoA transport, cytoplasm-ER membrane, no gene assigned.
- CoA + ATP + cerotic acid ⇌ hexacosanoyl-CoA + AMP + diphosphate in the endoplasmic reticulum membrane. fatty-acid--CoA ligase (cerotic acid), ER membrane, encoded by YBR041W [Seq_1485]. PMID 22345606.
- hexacosanoyl-CoA [lipid particle] ⇌ hexacosanoyl-CoA [cytoplasm]. hexacosanoyl-CoA transport, lipid particle-cytoplasm, no gene assigned.
- 1-phosphatidyl-1D-myo-inositol 4,5-bisphosphate (1-16:0, 2-16:1) [cell envelope] ⇌ 1-phosphatidyl-1D-myo-inositol 4,5-bisphosphate (1-16:0, 2-16:1) [cytoplasm]. 1-phosphatidyl-1D-myo-inositol 4,5-bisphosphate (1-16:0, 2-16:1) transport, cell envelope-cytoplasm, no gene assigned.
- 1-phosphatidyl-1D-myo-inositol 4,5-bisphosphate (1-16:0, 2-16:1) [nucleus] ⇌ 1-phosphatidyl-1D-myo-inositol 4,5-bisphosphate (1-16:0, 2-16:1) [cytoplasm]. 1-phosphatidyl-1D-myo-inositol 4,5-bisphosphate (1-16:0, 2-16:1) transport, nucleus-cytoplasm, no gene assigned.
- 1-phosphatidyl-1D-myo-inositol 4,5-bisphosphate (1-16:1, 2-16:1) [cell envelope] ⇌ 1-phosphatidyl-1D-myo-inositol 4,5-bisphosphate (1-16:1, 2-16:1) [cytoplasm]. 1-phosphatidyl-1D-myo-inositol 4,5-bisphosphate (1-16:1, 2-16:1) transport, cell envelope-cytoplasm, no gene assigned.
- 1-phosphatidyl-1D-myo-inositol 4,5-bisphosphate (1-16:1, 2-16:1) [nucleus] ⇌ 1-phosphatidyl-1D-myo-inositol 4,5-bisphosphate (1-16:1, 2-16:1) [cytoplasm]. 1-phosphatidyl-1D-myo-inositol 4,5-bisphosphate (1-16:1, 2-16:1) transport, nucleus-cytoplasm, no gene assigned.
- 1-phosphatidyl-1D-myo-inositol 4,5-bisphosphate (1-18:0, 2-16:1) [cell envelope] ⇌ 1-phosphatidyl-1D-myo-inositol 4,5-bisphosphate (1-18:0, 2-16:1) [cytoplasm]. 1-phosphatidyl-1D-myo-inositol 4,5-bisphosphate (1-18:0, 2-16:1) transport, cell envelope-cytoplasm, no gene assigned.
- 1-phosphatidyl-1D-myo-inositol 4,5-bisphosphate (1-18:0, 2-16:1) [nucleus] ⇌ 1-phosphatidyl-1D-myo-inositol 4,5-bisphosphate (1-18:0, 2-16:1) [cytoplasm]. 1-phosphatidyl-1D-myo-inositol 4,5-bisphosphate (1-18:0, 2-16:1) transport, nucleus-cytoplasm, no gene assigned.
- 1-phosphatidyl-1D-myo-inositol 4,5-bisphosphate (1-18:1, 2-16:1) [cell envelope] ⇌ 1-phosphatidyl-1D-myo-inositol 4,5-bisphosphate (1-18:1, 2-16:1) [cytoplasm]. 1-phosphatidyl-1D-myo-inositol 4,5-bisphosphate (1-18:1, 2-16:1) transport, cell envelope-cytoplasm, no gene assigned.
- 1-phosphatidyl-1D-myo-inositol 4,5-bisphosphate (1-18:1, 2-16:1) [nucleus] ⇌ 1-phosphatidyl-1D-myo-inositol 4,5-bisphosphate (1-18:1, 2-16:1) [cytoplasm]. 1-phosphatidyl-1D-myo-inositol 4,5-bisphosphate (1-18:1, 2-16:1) transport, nucleus-cytoplasm, no gene assigned.
- 1-phosphatidyl-1D-myo-inositol 4,5-bisphosphate (1-16:0, 2-18:1) [cell envelope] ⇌ 1-phosphatidyl-1D-myo-inositol 4,5-bisphosphate (1-16:0, 2-18:1) [cytoplasm]. 1-phosphatidyl-1D-myo-inositol 4,5-bisphosphate (1-16:0, 2-18:1) transport, cell envelope-cytoplasm, no gene assigned.
- 1-phosphatidyl-1D-myo-inositol 4,5-bisphosphate (1-16:0, 2-18:1) [nucleus] ⇌ 1-phosphatidyl-1D-myo-inositol 4,5-bisphosphate (1-16:0, 2-18:1) [cytoplasm]. 1-phosphatidyl-1D-myo-inositol 4,5-bisphosphate (1-16:0, 2-18:1) transport, nucleus-cytoplasm, no gene assigned.
- 1-phosphatidyl-1D-myo-inositol 4,5-bisphosphate (1-16:1, 2-18:1) [cell envelope] ⇌ 1-phosphatidyl-1D-myo-inositol 4,5-bisphosphate (1-16:1, 2-18:1) [cytoplasm]. 1-phosphatidyl-1D-myo-inositol 4,5-bisphosphate (1-16:1, 2-18:1) transport, cell envelope-cytoplasm, no gene assigned.
- 1-phosphatidyl-1D-myo-inositol 4,5-bisphosphate (1-16:1, 2-18:1) [nucleus] ⇌ 1-phosphatidyl-1D-myo-inositol 4,5-bisphosphate (1-16:1, 2-18:1) [cytoplasm]. 1-phosphatidyl-1D-myo-inositol 4,5-bisphosphate (1-16:1, 2-18:1) transport, nucleus-cytoplasm, no gene assigned.
- 1-phosphatidyl-1D-myo-inositol 4,5-bisphosphate (1-18:0, 2-18:1) [cell envelope] ⇌ 1-phosphatidyl-1D-myo-inositol 4,5-bisphosphate (1-18:0, 2-18:1) [cytoplasm]. 1-phosphatidyl-1D-myo-inositol 4,5-bisphosphate (1-18:0, 2-18:1) transport, cell envelope-cytoplasm, no gene assigned.
- 1-phosphatidyl-1D-myo-inositol 4,5-bisphosphate (1-18:0, 2-18:1) [nucleus] ⇌ 1-phosphatidyl-1D-myo-inositol 4,5-bisphosphate (1-18:0, 2-18:1) [cytoplasm]. 1-phosphatidyl-1D-myo-inositol 4,5-bisphosphate (1-18:0, 2-18:1) transport, nucleus-cytoplasm, no gene assigned.
- 1-phosphatidyl-1D-myo-inositol 4,5-bisphosphate (1-18:1, 2-18:1) [cell envelope] ⇌ 1-phosphatidyl-1D-myo-inositol 4,5-bisphosphate (1-18:1, 2-18:1) [cytoplasm]. 1-phosphatidyl-1D-myo-inositol 4,5-bisphosphate (1-18:1, 2-18:1) transport, cell envelope-cytoplasm, no gene assigned.
- 1-phosphatidyl-1D-myo-inositol 4,5-bisphosphate (1-18:1, 2-18:1) [nucleus] ⇌ 1-phosphatidyl-1D-myo-inositol 4,5-bisphosphate (1-18:1, 2-18:1) [cytoplasm]. 1-phosphatidyl-1D-myo-inositol 4,5-bisphosphate (1-18:1, 2-18:1) transport, nucleus-cytoplasm, no gene assigned.
- 1-phosphatidyl-1D-myo-inositol 4-phosphate (1-16:0, 2-16:1) [cell envelope] ⇌ 1-phosphatidyl-1D-myo-inositol 4-phosphate (1-16:0, 2-16:1) [cytoplasm]. 1-phosphatidyl-1D-myo-inositol 4-phosphate (1-16:0, 2-16:1) transport, cell envelope-cytoplasm, no gene assigned.
- 1-phosphatidyl-1D-myo-inositol 4-phosphate (1-16:1, 2-16:1) [cell envelope] ⇌ 1-phosphatidyl-1D-myo-inositol 4-phosphate (1-16:1, 2-16:1) [cytoplasm]. 1-phosphatidyl-1D-myo-inositol 4-phosphate (1-16:1, 2-16:1) transport, cell envelope-cytoplasm, no gene assigned.
- 1-phosphatidyl-1D-myo-inositol 4-phosphate (1-18:0, 2-16:1) [cell envelope] ⇌ 1-phosphatidyl-1D-myo-inositol 4-phosphate (1-18:0, 2-16:1) [cytoplasm]. 1-phosphatidyl-1D-myo-inositol 4-phosphate (1-18:0, 2-16:1) transport, cell envelope-cytoplasm, no gene assigned.
- 1-phosphatidyl-1D-myo-inositol 4-phosphate (1-18:1, 2-16:1) [cell envelope] ⇌ 1-phosphatidyl-1D-myo-inositol 4-phosphate (1-18:1, 2-16:1) [cytoplasm]. 1-phosphatidyl-1D-myo-inositol 4-phosphate (1-18:1, 2-16:1) transport, cell envelope-cytoplasm, no gene assigned.
- 1-phosphatidyl-1D-myo-inositol 4-phosphate (1-16:0, 2-18:1) [cell envelope] ⇌ 1-phosphatidyl-1D-myo-inositol 4-phosphate (1-16:0, 2-18:1) [cytoplasm]. 1-phosphatidyl-1D-myo-inositol 4-phosphate (1-16:0, 2-18:1) transport, cell envelope-cytoplasm, no gene assigned.
- 1-phosphatidyl-1D-myo-inositol 4-phosphate (1-16:1, 2-18:1) [cell envelope] ⇌ 1-phosphatidyl-1D-myo-inositol 4-phosphate (1-16:1, 2-18:1) [cytoplasm]. 1-phosphatidyl-1D-myo-inositol 4-phosphate (1-16:1, 2-18:1) transport, cell envelope-cytoplasm, no gene assigned.
- 1-phosphatidyl-1D-myo-inositol 4-phosphate (1-18:0, 2-18:1) [cell envelope] ⇌ 1-phosphatidyl-1D-myo-inositol 4-phosphate (1-18:0, 2-18:1) [cytoplasm]. 1-phosphatidyl-1D-myo-inositol 4-phosphate (1-18:0, 2-18:1) transport, cell envelope-cytoplasm, no gene assigned.
- 1-phosphatidyl-1D-myo-inositol 4-phosphate (1-18:1, 2-18:1) [cell envelope] ⇌ 1-phosphatidyl-1D-myo-inositol 4-phosphate (1-18:1, 2-18:1) [cytoplasm]. 1-phosphatidyl-1D-myo-inositol 4-phosphate (1-18:1, 2-18:1) transport, cell envelope-cytoplasm, no gene assigned.
- diglyceride (1-16:0, 2-16:1) [nucleus] ⇌ diglyceride (1-16:0, 2-16:1) [cytoplasm]. diglyceride (1-16:0, 2-16:1) transport, nucleus-cytoplasm, no gene assigned.
- diglyceride (1-16:0, 2-16:1) [cytoplasm] ⇌ diglyceride (1-16:0, 2-16:1) [endoplasmic reticulum membrane]. diglyceride (1-16:0, 2-16:1) transport, cytoplasm-ER membrane, no gene assigned.
- diglyceride (1-16:0, 2-16:1) [endoplasmic reticulum membrane] → 0.568922 diglyceride backbone [endoplasmic reticulum membrane] + 0.256429 C16:0 chain [cytoplasm] + 0.254413 C16:1 chain [cytoplasm]. diglyceride (1-16:0, 2-16:1) [endoplasmic reticulum membrane] SLIME rxn, no gene assigned. NOTES: pseudo-reaction part of the SLIMEr formalism (PR #112); units in mg/gDWh
- diglyceride backbone [endoplasmic reticulum membrane] → diglyceride backbone [cytoplasm]. diglyceride transport, no gene assigned. NOTES: pseudo-reaction part of the SLIMEr formalism (PR #112); units in mg/gDWh
- diglyceride (1-16:0, 2-16:1) [cytoplasm] ⇌ diglyceride (1-16:0, 2-16:1) [lipid particle]. diglyceride (1-16:0, 2-16:1) transport, cytoplasm-lipid particle, no gene assigned.
- diglyceride (1-16:0, 2-16:1) [mitochondrial membrane] ⇌ diglyceride (1-16:0, 2-16:1) [cytoplasm]. diglyceride (1-16:0, 2-16:1) transport, mitochondrial membrane-cytoplasm, no gene assigned.
- diglyceride (1-16:1, 2-16:1) [nucleus] ⇌ diglyceride (1-16:1, 2-16:1) [cytoplasm]. diglyceride (1-16:1, 2-16:1) transport, nucleus-cytoplasm, no gene assigned.
- diglyceride (1-16:1, 2-16:1) [cytoplasm] ⇌ diglyceride (1-16:1, 2-16:1) [endoplasmic reticulum membrane]. diglyceride (1-16:1, 2-16:1) transport, cytoplasm-ER membrane, no gene assigned.
- diglyceride (1-16:1, 2-16:1) [endoplasmic reticulum membrane] → 0.56489 diglyceride backbone [endoplasmic reticulum membrane] + 0.508826 C16:1 chain [cytoplasm]. diglyceride (1-16:1, 2-16:1) [endoplasmic reticulum membrane] SLIME rxn, no gene assigned. NOTES: pseudo-reaction part of the SLIMEr formalism (PR #112); units in mg/gDWh
- diglyceride (1-16:1, 2-16:1) [cytoplasm] ⇌ diglyceride (1-16:1, 2-16:1) [lipid particle]. diglyceride (1-16:1, 2-16:1) transport, cytoplasm-lipid particle, no gene assigned.
- diglyceride (1-16:1, 2-16:1) [mitochondrial membrane] ⇌ diglyceride (1-16:1, 2-16:1) [cytoplasm]. diglyceride (1-16:1, 2-16:1) transport, mitochondrial membrane-cytoplasm, no gene assigned.
- diglyceride (1-18:0, 2-16:1) [nucleus] ⇌ diglyceride (1-18:0, 2-16:1) [cytoplasm]. diglyceride (1-18:0, 2-16:1) transport, nucleus-cytoplasm, no gene assigned.
- diglyceride (1-18:0, 2-16:1) [cytoplasm] ⇌ diglyceride (1-18:0, 2-16:1) [endoplasmic reticulum membrane]. diglyceride (1-18:0, 2-16:1) transport, cytoplasm-ER membrane, no gene assigned.
- diglyceride (1-18:0, 2-16:1) [endoplasmic reticulum membrane] → 0.59496 diglyceride backbone [endoplasmic reticulum membrane] + 0.254413 C16:1 chain [cytoplasm] + 0.284483 C18:0 chain [cytoplasm]. diglyceride (1-18:0, 2-16:1) [endoplasmic reticulum membrane] SLIME rxn, no gene assigned. NOTES: pseudo-reaction part of the SLIMEr formalism (PR #112); units in mg/gDWh
- diglyceride (1-18:0, 2-16:1) [cytoplasm] ⇌ diglyceride (1-18:0, 2-16:1) [lipid particle]. diglyceride (1-18:0, 2-16:1) transport, cytoplasm-lipid particle, no gene assigned.
- diglyceride (1-18:0, 2-16:1) [mitochondrial membrane] ⇌ diglyceride (1-18:0, 2-16:1) [cytoplasm]. diglyceride (1-18:0, 2-16:1) transport, mitochondrial membrane-cytoplasm, no gene assigned.
- diglyceride (1-18:1, 2-16:1) [nucleus] ⇌ diglyceride (1-18:1, 2-16:1) [cytoplasm]. diglyceride (1-18:1, 2-16:1) transport, nucleus-cytoplasm, no gene assigned.
- diglyceride (1-18:1, 2-16:1) [cytoplasm] ⇌ diglyceride (1-18:1, 2-16:1) [endoplasmic reticulum membrane]. diglyceride (1-18:1, 2-16:1) transport, cytoplasm-ER membrane, no gene assigned.
- diglyceride (1-18:1, 2-16:1) [endoplasmic reticulum membrane] → 0.592944 diglyceride backbone [endoplasmic reticulum membrane] + 0.254413 C16:1 chain [cytoplasm] + 0.282467 C18:1 chain [cytoplasm]. diglyceride (1-18:1, 2-16:1) [endoplasmic reticulum membrane] SLIME rxn, no gene assigned. NOTES: pseudo-reaction part of the SLIMEr formalism (PR #112); units in mg/gDWh
- diglyceride (1-18:1, 2-16:1) [cytoplasm] ⇌ diglyceride (1-18:1, 2-16:1) [lipid particle]. diglyceride (1-18:1, 2-16:1) transport, cytoplasm-lipid particle, no gene assigned.
- diglyceride (1-18:1, 2-16:1) [mitochondrial membrane] ⇌ diglyceride (1-18:1, 2-16:1) [cytoplasm]. diglyceride (1-18:1, 2-16:1) transport, mitochondrial membrane-cytoplasm, no gene assigned.
- diglyceride (1-16:0, 2-18:1) [nucleus] ⇌ diglyceride (1-16:0, 2-18:1) [cytoplasm]. diglyceride (1-16:0, 2-18:1) transport, nucleus-cytoplasm, no gene assigned.
- diglyceride (1-16:0, 2-18:1) [cytoplasm] ⇌ diglyceride (1-16:0, 2-18:1) [endoplasmic reticulum membrane]. diglyceride (1-16:0, 2-18:1) transport, cytoplasm-ER membrane, no gene assigned.
- diglyceride (1-16:0, 2-18:1) [endoplasmic reticulum membrane] → 0.59496 diglyceride backbone [endoplasmic reticulum membrane] + 0.256429 C16:0 chain [cytoplasm] + 0.282467 C18:1 chain [cytoplasm]. diglyceride (1-16:0, 2-18:1) [endoplasmic reticulum membrane] SLIME rxn, no gene assigned. NOTES: pseudo-reaction part of the SLIMEr formalism (PR #112); units in mg/gDWh
- diglyceride (1-16:0, 2-18:1) [cytoplasm] ⇌ diglyceride (1-16:0, 2-18:1) [lipid particle]. diglyceride (1-16:0, 2-18:1) transport, cytoplasm-lipid particle, no gene assigned.
- diglyceride (1-16:0, 2-18:1) [mitochondrial membrane] ⇌ diglyceride (1-16:0, 2-18:1) [cytoplasm]. diglyceride (1-16:0, 2-18:1) transport, mitochondrial membrane-cytoplasm, no gene assigned.
- diglyceride (1-16:1, 2-18:1) [nucleus] ⇌ diglyceride (1-16:1, 2-18:1) [cytoplasm]. diglyceride (1-16:1, 2-18:1) transport, nucleus-cytoplasm, no gene assigned.
- diglyceride (1-16:1, 2-18:1) [cytoplasm] ⇌ diglyceride (1-16:1, 2-18:1) [endoplasmic reticulum membrane]. diglyceride (1-16:1, 2-18:1) transport, cytoplasm-ER membrane, no gene assigned.
- diglyceride (1-16:1, 2-18:1) [endoplasmic reticulum membrane] → 0.592944 diglyceride backbone [endoplasmic reticulum membrane] + 0.254413 C16:1 chain [cytoplasm] + 0.282467 C18:1 chain [cytoplasm]. diglyceride (1-16:1, 2-18:1) [endoplasmic reticulum membrane] SLIME rxn, no gene assigned. NOTES: pseudo-reaction part of the SLIMEr formalism (PR #112); units in mg/gDWh
- diglyceride (1-16:1, 2-18:1) [cytoplasm] ⇌ diglyceride (1-16:1, 2-18:1) [lipid particle]. diglyceride (1-16:1, 2-18:1) transport, cytoplasm-lipid particle, no gene assigned.
- diglyceride (1-16:1, 2-18:1) [mitochondrial membrane] ⇌ diglyceride (1-16:1, 2-18:1) [cytoplasm]. diglyceride (1-16:1, 2-18:1) transport, mitochondrial membrane-cytoplasm, no gene assigned.
- diglyceride (1-18:0, 2-18:1) [nucleus] ⇌ diglyceride (1-18:0, 2-18:1) [cytoplasm]. diglyceride (1-18:0, 2-18:1) transport, nucleus-cytoplasm, no gene assigned.
- diglyceride (1-18:0, 2-18:1) [cytoplasm] ⇌ diglyceride (1-18:0, 2-18:1) [endoplasmic reticulum membrane]. diglyceride (1-18:0, 2-18:1) transport, cytoplasm-ER membrane, no gene assigned.
- diglyceride (1-18:0, 2-18:1) [endoplasmic reticulum membrane] → 0.623014 diglyceride backbone [endoplasmic reticulum membrane] + 0.284483 C18:0 chain [cytoplasm] + 0.282467 C18:1 chain [cytoplasm]. diglyceride (1-18:0, 2-18:1) [endoplasmic reticulum membrane] SLIME rxn, no gene assigned. NOTES: pseudo-reaction part of the SLIMEr formalism (PR #112); units in mg/gDWh
- diglyceride (1-18:0, 2-18:1) [cytoplasm] ⇌ diglyceride (1-18:0, 2-18:1) [lipid particle]. diglyceride (1-18:0, 2-18:1) transport, cytoplasm-lipid particle, no gene assigned.
- diglyceride (1-18:1, 2-18:1) [nucleus] ⇌ diglyceride (1-18:1, 2-18:1) [cytoplasm]. diglyceride (1-18:1, 2-18:1) transport, nucleus-cytoplasm, no gene assigned.
- diglyceride (1-18:1, 2-18:1) [cytoplasm] ⇌ diglyceride (1-18:1, 2-18:1) [endoplasmic reticulum membrane]. diglyceride (1-18:1, 2-18:1) transport, cytoplasm-ER membrane, no gene assigned.
- diglyceride (1-18:1, 2-18:1) [endoplasmic reticulum membrane] → 0.620998 diglyceride backbone [endoplasmic reticulum membrane] + 0.564934 C18:1 chain [cytoplasm]. diglyceride (1-18:1, 2-18:1) [endoplasmic reticulum membrane] SLIME rxn, no gene assigned. NOTES: pseudo-reaction part of the SLIMEr formalism (PR #112); units in mg/gDWh
- diglyceride (1-18:1, 2-18:1) [cytoplasm] ⇌ diglyceride (1-18:1, 2-18:1) [lipid particle]. diglyceride (1-18:1, 2-18:1) transport, cytoplasm-lipid particle, no gene assigned.
- H2O [cytoplasm] ⇌ H2O [vacuolar membrane]. H2O transport, cytoplasm-vacuolar membrane, no gene assigned.
- phosphate [cytoplasm] ⇌ phosphate [vacuolar membrane]. phosphate transport, cytoplasm-vacuolar membrane, encoded by YCR037C [Seq_4525] or YCR037C [Seq_4851].
- H+ [cytoplasm] ⇌ H+ [vacuolar membrane]. H+ transport, cytoplasm-vacuolar membrane, no gene assigned.
- ATP [cytoplasm] ⇌ ATP [vacuolar membrane]. ATP transport, cytoplasm-vacuolar membrane, no gene assigned.
- ADP [cytoplasm] ⇌ ADP [vacuolar membrane]. ADP transport, cytoplasm-vacuolar membrane, no gene assigned.
- CO2 [cytoplasm] ⇌ CO2 [vacuolar membrane]. carbon dioxide transport, cytoplasm-vacuolar membrane, no gene assigned.
- 1-phosphatidyl-1D-myo-inositol 3,5-bisphosphate (1-16:0, 2-16:1) [vacuolar membrane] ⇌ 1-phosphatidyl-1D-myo-inositol 3,5-bisphosphate (1-16:0, 2-16:1) [cytoplasm]. 1-phosphatidyl-1D-myo-inositol 3,5-bisphosphate (1-16:0, 2-16:1) transport, vacuolar membrane-cytoplasm, no gene assigned.
- 1-phosphatidyl-1D-myo-inositol 3,5-bisphosphate (1-16:1, 2-16:1) [vacuolar membrane] ⇌ 1-phosphatidyl-1D-myo-inositol 3,5-bisphosphate (1-16:1, 2-16:1) [cytoplasm]. 1-phosphatidyl-1D-myo-inositol 3,5-bisphosphate (1-16:1, 2-16:1) transport, vacuolar membrane-cytoplasm, no gene assigned.
- 1-phosphatidyl-1D-myo-inositol 3,5-bisphosphate (1-18:0, 2-16:1) [vacuolar membrane] ⇌ 1-phosphatidyl-1D-myo-inositol 3,5-bisphosphate (1-18:0, 2-16:1) [cytoplasm]. 1-phosphatidyl-1D-myo-inositol 3,5-bisphosphate (1-18:0, 2-16:1) transport, vacuolar membrane-cytoplasm, no gene assigned.
- 1-phosphatidyl-1D-myo-inositol 3,5-bisphosphate (1-18:1, 2-16:1) [vacuolar membrane] ⇌ 1-phosphatidyl-1D-myo-inositol 3,5-bisphosphate (1-18:1, 2-16:1) [cytoplasm]. 1-phosphatidyl-1D-myo-inositol 3,5-bisphosphate (1-18:1, 2-16:1) transport, vacuolar membrane-cytoplasm, no gene assigned.
- 1-phosphatidyl-1D-myo-inositol 3,5-bisphosphate (1-16:0, 2-18:1) [vacuolar membrane] ⇌ 1-phosphatidyl-1D-myo-inositol 3,5-bisphosphate (1-16:0, 2-18:1) [cytoplasm]. 1-phosphatidyl-1D-myo-inositol 3,5-bisphosphate (1-16:0, 2-18:1) transport, vacuolar membrane-cytoplasm, no gene assigned.
- 1-phosphatidyl-1D-myo-inositol 3,5-bisphosphate (1-16:1, 2-18:1) [vacuolar membrane] ⇌ 1-phosphatidyl-1D-myo-inositol 3,5-bisphosphate (1-16:1, 2-18:1) [cytoplasm]. 1-phosphatidyl-1D-myo-inositol 3,5-bisphosphate (1-16:1, 2-18:1) transport, vacuolar membrane-cytoplasm, no gene assigned.
- 1-phosphatidyl-1D-myo-inositol 3,5-bisphosphate (1-18:0, 2-18:1) [vacuolar membrane] ⇌ 1-phosphatidyl-1D-myo-inositol 3,5-bisphosphate (1-18:0, 2-18:1) [cytoplasm]. 1-phosphatidyl-1D-myo-inositol 3,5-bisphosphate (1-18:0, 2-18:1) transport, vacuolar membrane-cytoplasm, no gene assigned.
- 1-phosphatidyl-1D-myo-inositol 3,5-bisphosphate (1-18:1, 2-18:1) [vacuolar membrane] ⇌ 1-phosphatidyl-1D-myo-inositol 3,5-bisphosphate (1-18:1, 2-18:1) [cytoplasm]. 1-phosphatidyl-1D-myo-inositol 3,5-bisphosphate (1-18:1, 2-18:1) transport, vacuolar membrane-cytoplasm, no gene assigned.
- H2O [cytoplasm] ⇌ H2O [Golgi membrane]. H2O transport, cytoplasm-Golgi membrane, no gene assigned.
- phosphate [cytoplasm] ⇌ phosphate [Golgi membrane]. phosphate transport, cytoplasm-Golgi membrane, no gene assigned.
- H+ [cytoplasm] ⇌ H+ [Golgi membrane]. H+ transport, cytoplasm-Golgi membrane, no gene assigned.
- CO2 [cytoplasm] ⇌ CO2 [Golgi membrane]. carbon dioxide transport, cytoplasm-Golgi membrane, no gene assigned.
- ATP [cytoplasm] ⇌ ATP [Golgi membrane]. ATP transport, cytoplasm-Golgi membrane, no gene assigned.
- ADP [cytoplasm] ⇌ ADP [Golgi membrane]. ADP transport, cytoplasm-Golgi membrane, no gene assigned.
- H2O [cytoplasm] ⇌ H2O [mitochondrial membrane]. H2O transport, cytoplasm-mitochondrial membrane, no gene assigned.
- CO2 [cytoplasm] ⇌ CO2 [mitochondrial membrane]. carbon dioxide transport, cytoplasm-mitochondrial membrane, no gene assigned.
- palmitoleoyl-CoA(4-) [cytoplasm] ⇌ palmitoleoyl-CoA(4-) [mitochondrial membrane]. palmitoleoyl-CoA transport, cytoplasm-mitochondrial membrane, no gene assigned.
- 1-acylglycerophosphocholine (16:0) + palmitoleoyl-CoA(4-) → phosphatidylcholine (1-16:0, 2-16:1) + CoA in the mitochondrial membrane. lysoPC acyltransferase (1-16:0, 2-16:1), mitochondrial membrane, no gene assigned.
- phosphatidylcholine (1-16:0, 2-16:1) [endoplasmic reticulum membrane] ⇌ phosphatidylcholine (1-16:0, 2-16:1) [mitochondrial membrane]. phosphatidylcholine (1-16:0, 2-16:1) transport, ER membrane-mitochondrial membrane, no gene assigned.
- 1-acylglycerophosphocholine (16:1) + palmitoleoyl-CoA(4-) → phosphatidylcholine (1-16:1, 2-16:1) + CoA in the mitochondrial membrane. lysoPC acyltransferase (1-16:1, 2-16:1), mitochondrial membrane, no gene assigned.
- phosphatidylcholine (1-16:1, 2-16:1) [endoplasmic reticulum membrane] ⇌ phosphatidylcholine (1-16:1, 2-16:1) [mitochondrial membrane]. phosphatidylcholine (1-16:1, 2-16:1) transport, ER membrane-mitochondrial membrane, no gene assigned.
- 1-acylglycerophosphocholine (18:0) + palmitoleoyl-CoA(4-) → phosphatidylcholine (1-18:0, 2-16:1) + CoA in the mitochondrial membrane. lysoPC acyltransferase (1-18:0, 2-16:1), mitochondrial membrane, no gene assigned.
- phosphatidylcholine (1-18:0, 2-16:1) [endoplasmic reticulum membrane] ⇌ phosphatidylcholine (1-18:0, 2-16:1) [mitochondrial membrane]. phosphatidylcholine (1-18:0, 2-16:1) transport, ER membrane-mitochondrial membrane, no gene assigned.
- 1-acylglycerophosphocholine (18:1) + palmitoleoyl-CoA(4-) → phosphatidylcholine (1-18:1, 2-16:1) + CoA in the mitochondrial membrane. lysoPC acyltransferase (1-18:1, 2-16:1), mitochondrial membrane, no gene assigned.
- phosphatidylcholine (1-18:1, 2-16:1) [endoplasmic reticulum membrane] ⇌ phosphatidylcholine (1-18:1, 2-16:1) [mitochondrial membrane]. phosphatidylcholine (1-18:1, 2-16:1) transport, ER membrane-mitochondrial membrane, no gene assigned.
- oleoyl-CoA [cytoplasm] ⇌ oleoyl-CoA [mitochondrial membrane]. oleoyl-CoA transport, cytoplasm-mitochondrial membrane, no gene assigned.
- 1-acylglycerophosphocholine (16:0) + oleoyl-CoA → phosphatidylcholine (1-16:0, 2-18:1) + CoA in the mitochondrial membrane. lysoPC acyltransferase (1-16:0, 2-18:1), mitochondrial membrane, no gene assigned.
- phosphatidylcholine (1-16:0, 2-18:1) [endoplasmic reticulum membrane] ⇌ phosphatidylcholine (1-16:0, 2-18:1) [mitochondrial membrane]. phosphatidylcholine (1-16:0, 2-18:1) transport, ER membrane-mitochondrial membrane, no gene assigned.
- 1-acylglycerophosphocholine (16:1) + oleoyl-CoA → phosphatidylcholine (1-16:1, 2-18:1) + CoA in the mitochondrial membrane. lysoPC acyltransferase (1-16:1, 2-18:1), mitochondrial membrane, no gene assigned.
- phosphatidylcholine (1-16:1, 2-18:1) [endoplasmic reticulum membrane] ⇌ phosphatidylcholine (1-16:1, 2-18:1) [mitochondrial membrane]. phosphatidylcholine (1-16:1, 2-18:1) transport, ER membrane-mitochondrial membrane, no gene assigned.
- 1-acylglycerophosphocholine (18:0) + oleoyl-CoA → phosphatidylcholine (1-18:0, 2-18:1) + CoA in the mitochondrial membrane. lysoPC acyltransferase (1-18:0, 2-18:1), mitochondrial membrane, no gene assigned.
- phosphatidylcholine (1-18:0, 2-18:1) [endoplasmic reticulum membrane] ⇌ phosphatidylcholine (1-18:0, 2-18:1) [mitochondrial membrane]. phosphatidylcholine (1-18:0, 2-18:1) transport, ER membrane-mitochondrial membrane, no gene assigned.
- 1-acylglycerophosphocholine (18:1) + oleoyl-CoA → phosphatidylcholine (1-18:1, 2-18:1) + CoA in the mitochondrial membrane. lysoPC acyltransferase (1-18:1, 2-18:1), mitochondrial membrane, no gene assigned.
- phosphatidylcholine (1-18:1, 2-18:1) [endoplasmic reticulum membrane] ⇌ phosphatidylcholine (1-18:1, 2-18:1) [mitochondrial membrane]. phosphatidylcholine (1-18:1, 2-18:1) transport, ER membrane-mitochondrial membrane, no gene assigned.
- CoA [mitochondrial membrane] ⇌ CoA [cytoplasm]. coenzyme A transport, mitochondrial membrane-cytoplasm, encoded by YHR002W [Seq_3255].
- triglyceride (1-16:0, 2-16:1, 3-16:0) [endoplasmic reticulum membrane] ⇌ triglyceride (1-16:0, 2-16:1, 3-16:0) [lipid particle]. TAG (1-16:0, 2-16:1, 3-16:0) transport, ER membrane-lipid particle, no gene assigned.
- triglyceride (1-16:0, 2-16:1, 3-16:1) [endoplasmic reticulum membrane] ⇌ triglyceride (1-16:0, 2-16:1, 3-16:1) [lipid particle]. TAG (1-16:0, 2-16:1, 3-16:1) transport, ER membrane-lipid particle, no gene assigned.
- triglyceride (1-16:0, 2-16:1, 3-18:0) [endoplasmic reticulum membrane] ⇌ triglyceride (1-16:0, 2-16:1, 3-18:0) [lipid particle]. TAG (1-16:0, 2-16:1, 3-18:0) transport, ER membrane-lipid particle, no gene assigned.
- triglyceride (1-16:0, 2-16:1, 3-18:1) [endoplasmic reticulum membrane] ⇌ triglyceride (1-16:0, 2-16:1, 3-18:1) [lipid particle]. TAG (1-16:0, 2-16:1, 3-18:1) transport, ER membrane-lipid particle, no gene assigned.
- triglyceride (1-16:1, 2-16:1, 3-16:0) [endoplasmic reticulum membrane] ⇌ triglyceride (1-16:1, 2-16:1, 3-16:0) [lipid particle]. TAG (1-16:1, 2-16:1, 3-16:0) transport, ER membrane-lipid particle, no gene assigned.
- triglyceride (1-16:1, 2-16:1, 3-16:1) [endoplasmic reticulum membrane] ⇌ triglyceride (1-16:1, 2-16:1, 3-16:1) [lipid particle]. TAG (1-16:1, 2-16:1, 3-16:1) transport, ER membrane-lipid particle, no gene assigned.
- triglyceride (1-16:1, 2-16:1, 3-18:0) [endoplasmic reticulum membrane] ⇌ triglyceride (1-16:1, 2-16:1, 3-18:0) [lipid particle]. TAG (1-16:1, 2-16:1, 3-18:0) transport, ER membrane-lipid particle, no gene assigned.
- triglyceride (1-16:1, 2-16:1, 3-18:1) [endoplasmic reticulum membrane] ⇌ triglyceride (1-16:1, 2-16:1, 3-18:1) [lipid particle]. TAG (1-16:1, 2-16:1, 3-18:1) transport, ER membrane-lipid particle, no gene assigned.
- triglyceride (1-18:0, 2-16:1, 3-16:0) [endoplasmic reticulum membrane] ⇌ triglyceride (1-18:0, 2-16:1, 3-16:0) [lipid particle]. TAG (1-18:0, 2-16:1, 3-16:0) transport, ER membrane-lipid particle, no gene assigned.
- triglyceride (1-18:0, 2-16:1, 3-16:1) [endoplasmic reticulum membrane] ⇌ triglyceride (1-18:0, 2-16:1, 3-16:1) [lipid particle]. TAG (1-18:0, 2-16:1, 3-16:1) transport, ER membrane-lipid particle, no gene assigned.
- triglyceride (1-18:0, 2-16:1, 3-18:0) [endoplasmic reticulum membrane] ⇌ triglyceride (1-18:0, 2-16:1, 3-18:0) [lipid particle]. TAG (1-18:0, 2-16:1, 3-18:0) transport, ER membrane-lipid particle, no gene assigned.
- triglyceride (1-18:0, 2-16:1, 3-18:1) [endoplasmic reticulum membrane] ⇌ triglyceride (1-18:0, 2-16:1, 3-18:1) [lipid particle]. TAG (1-18:0, 2-16:1, 3-18:1) transport, ER membrane-lipid particle, no gene assigned.
- triglyceride (1-18:1, 2-16:1, 3-16:0) [endoplasmic reticulum membrane] ⇌ triglyceride (1-18:1, 2-16:1, 3-16:0) [lipid particle]. TAG (1-18:1, 2-16:1, 3-16:0) transport, ER membrane-lipid particle, no gene assigned.
- triglyceride (1-18:1, 2-16:1, 3-16:1) [endoplasmic reticulum membrane] ⇌ triglyceride (1-18:1, 2-16:1, 3-16:1) [lipid particle]. TAG (1-18:1, 2-16:1, 3-16:1) transport, ER membrane-lipid particle, no gene assigned.
- triglyceride (1-18:1, 2-16:1, 3-18:0) [endoplasmic reticulum membrane] ⇌ triglyceride (1-18:1, 2-16:1, 3-18:0) [lipid particle]. TAG (1-18:1, 2-16:1, 3-18:0) transport, ER membrane-lipid particle, no gene assigned.
- triglyceride (1-18:1, 2-16:1, 3-18:1) [endoplasmic reticulum membrane] ⇌ triglyceride (1-18:1, 2-16:1, 3-18:1) [lipid particle]. TAG (1-18:1, 2-16:1, 3-18:1) transport, ER membrane-lipid particle, no gene assigned.
- triglyceride (1-16:0, 2-18:1, 3-16:0) [endoplasmic reticulum membrane] ⇌ triglyceride (1-16:0, 2-18:1, 3-16:0) [lipid particle]. TAG (1-16:0, 2-18:1, 3-16:0) transport, ER membrane-lipid particle, no gene assigned.
- triglyceride (1-16:0, 2-18:1, 3-16:1) [endoplasmic reticulum membrane] ⇌ triglyceride (1-16:0, 2-18:1, 3-16:1) [lipid particle]. TAG (1-16:0, 2-18:1, 3-16:1) transport, ER membrane-lipid particle, no gene assigned.
- triglyceride (1-16:0, 2-18:1, 3-18:0) [endoplasmic reticulum membrane] ⇌ triglyceride (1-16:0, 2-18:1, 3-18:0) [lipid particle]. TAG (1-16:0, 2-18:1, 3-18:0) transport, ER membrane-lipid particle, no gene assigned.
- triglyceride (1-16:0, 2-18:1, 3-18:1) [endoplasmic reticulum membrane] ⇌ triglyceride (1-16:0, 2-18:1, 3-18:1) [lipid particle]. TAG (1-16:0, 2-18:1, 3-18:1) transport, ER membrane-lipid particle, no gene assigned.
- triglyceride (1-16:1, 2-18:1, 3-16:0) [endoplasmic reticulum membrane] ⇌ triglyceride (1-16:1, 2-18:1, 3-16:0) [lipid particle]. TAG (1-16:1, 2-18:1, 3-16:0) transport, ER membrane-lipid particle, no gene assigned.
- triglyceride (1-16:1, 2-18:1, 3-16:1) [endoplasmic reticulum membrane] ⇌ triglyceride (1-16:1, 2-18:1, 3-16:1) [lipid particle]. TAG (1-16:1, 2-18:1, 3-16:1) transport, ER membrane-lipid particle, no gene assigned.
- triglyceride (1-16:1, 2-18:1, 3-18:0) [endoplasmic reticulum membrane] ⇌ triglyceride (1-16:1, 2-18:1, 3-18:0) [lipid particle]. TAG (1-16:1, 2-18:1, 3-18:0) transport, ER membrane-lipid particle, no gene assigned.
- triglyceride (1-16:1, 2-18:1, 3-18:1) [endoplasmic reticulum membrane] ⇌ triglyceride (1-16:1, 2-18:1, 3-18:1) [lipid particle]. TAG (1-16:1, 2-18:1, 3-18:1) transport, ER membrane-lipid particle, no gene assigned.
- triglyceride (1-18:0, 2-18:1, 3-16:0) [endoplasmic reticulum membrane] ⇌ triglyceride (1-18:0, 2-18:1, 3-16:0) [lipid particle]. TAG (1-18:0, 2-18:1, 3-16:0) transport, ER membrane-lipid particle, no gene assigned.
- triglyceride (1-18:0, 2-18:1, 3-16:1) [endoplasmic reticulum membrane] ⇌ triglyceride (1-18:0, 2-18:1, 3-16:1) [lipid particle]. TAG (1-18:0, 2-18:1, 3-16:1) transport, ER membrane-lipid particle, no gene assigned.
- triglyceride (1-18:0, 2-18:1, 3-18:0) [endoplasmic reticulum membrane] ⇌ triglyceride (1-18:0, 2-18:1, 3-18:0) [lipid particle]. TAG (1-18:0, 2-18:1, 3-18:0) transport, ER membrane-lipid particle, no gene assigned.
- triglyceride (1-18:0, 2-18:1, 3-18:1) [endoplasmic reticulum membrane] ⇌ triglyceride (1-18:0, 2-18:1, 3-18:1) [lipid particle]. TAG (1-18:0, 2-18:1, 3-18:1) transport, ER membrane-lipid particle, no gene assigned.
- triglyceride (1-18:1, 2-18:1, 3-16:0) [endoplasmic reticulum membrane] ⇌ triglyceride (1-18:1, 2-18:1, 3-16:0) [lipid particle]. TAG (1-18:1, 2-18:1, 3-16:0) transport, ER membrane-lipid particle, no gene assigned.
- triglyceride (1-18:1, 2-18:1, 3-16:1) [endoplasmic reticulum membrane] ⇌ triglyceride (1-18:1, 2-18:1, 3-16:1) [lipid particle]. TAG (1-18:1, 2-18:1, 3-16:1) transport, ER membrane-lipid particle, no gene assigned.
- triglyceride (1-18:1, 2-18:1, 3-18:0) [endoplasmic reticulum membrane] ⇌ triglyceride (1-18:1, 2-18:1, 3-18:0) [lipid particle]. TAG (1-18:1, 2-18:1, 3-18:0) transport, ER membrane-lipid particle, no gene assigned.
- triglyceride (1-18:1, 2-18:1, 3-18:1) [endoplasmic reticulum membrane] ⇌ triglyceride (1-18:1, 2-18:1, 3-18:1) [lipid particle]. TAG (1-18:1, 2-18:1, 3-18:1) transport, ER membrane-lipid particle, no gene assigned.
- ergosteryl palmitoleate [endoplasmic reticulum membrane] ⇌ ergosteryl palmitoleate [lipid particle]. ergosteryl palmitoleate transport, ER membrane-lipid particle, no gene assigned.
- ergosteryl oleate [endoplasmic reticulum membrane] ⇌ ergosteryl oleate [lipid particle]. ergosteryl oleate transport, ER membrane-lipid particle, no gene assigned.
- episteryl palmitoleate [endoplasmic reticulum membrane] ⇌ episteryl palmitoleate [lipid particle]. episteryl palmitoleate transport, ER membrane-lipid particle, no gene assigned.
- H2O + episteryl palmitoleate → H+ + palmitoleate + episterol in the lipid particle. episteryl ester hydrolase (16:1), lipid particle (EC 3.1.1.13), encoded by YLL012W [Seq_1439]. PMID 16835446.
- episteryl oleate [endoplasmic reticulum membrane] ⇌ episteryl oleate [lipid particle]. episteryl oleate transport, ER membrane-lipid particle, no gene assigned.
- H2O + episteryl oleate → H+ + oleate + episterol in the lipid particle. episteryl ester hydrolase (18:1), lipid particle (EC 3.1.1.13), encoded by YLL012W [Seq_1439]. PMID 16835446.
- fecosteryl palmitoleate [endoplasmic reticulum membrane] ⇌ fecosteryl palmitoleate [lipid particle]. fecosteryl palmitoleate transport, ER membrane-lipid particle, no gene assigned.
- H2O + fecosteryl palmitoleate → fecosterol + H+ + palmitoleate in the lipid particle. fecosteryl ester hydrolase (16:1), lipid particle (EC 3.1.1.13), encoded by YLL012W [Seq_1439]. PMID 16835446.
- fecosteryl oleate [endoplasmic reticulum membrane] ⇌ fecosteryl oleate [lipid particle]. fecosteryl oleate transport, ER membrane-lipid particle, no gene assigned.
- H2O + fecosteryl oleate → fecosterol + H+ + oleate in the lipid particle. fecosteryl ester hydrolase (18:1), lipid particle (EC 3.1.1.13), encoded by YLL012W [Seq_1439]. PMID 16835446.
- lanosteryl palmitoleate [endoplasmic reticulum membrane] ⇌ lanosteryl palmitoleate [lipid particle]. lanosteryl palmitoleate transport, ER membrane-lipid particle, no gene assigned.
- H2O + lanosteryl palmitoleate → H+ + palmitoleate + lanosterol in the lipid particle. lanosteryl ester hydrolase (16:1), lipid particle (EC 3.1.1.13), encoded by YLL012W [Seq_1439]. PMID 16835446.
- lanosteryl oleate [endoplasmic reticulum membrane] ⇌ lanosteryl oleate [lipid particle]. lanosteryl oleate transport, ER membrane-lipid particle, no gene assigned.
- H2O + lanosteryl oleate → H+ + oleate + lanosterol in the lipid particle. lanosteryl ester hydrolase (18:1), lipid particle (EC 3.1.1.13), encoded by YLL012W [Seq_1439]. PMID 16835446.
- zymosteryl palmitoleate [endoplasmic reticulum membrane] ⇌ zymosteryl palmitoleate [lipid particle]. zymosteryl palmitoleate transport, ER membrane-lipid particle, no gene assigned.
- H2O + zymosteryl palmitoleate → H+ + zymosterol + palmitoleate in the lipid particle. zymosteryl ester hydrolase (16:1), lipid particle (EC 3.1.1.13), encoded by YLL012W [Seq_1439]. PMID 16835446.
- zymosteryl oleate [endoplasmic reticulum membrane] ⇌ zymosteryl oleate [lipid particle]. zymosteryl oleate transport, ER membrane-lipid particle, no gene assigned.
- H2O + zymosteryl oleate → H+ + zymosterol + oleate in the lipid particle. zymosteryl ester hydrolase (18:1), lipid particle (EC 3.1.1.13), encoded by YLL012W [Seq_1439]. PMID 16835446.
- phosphatidylcholine (1-16:0, 2-16:1) [endoplasmic reticulum membrane] ⇌ phosphatidylcholine (1-16:0, 2-16:1) [lipid particle]. phosphatidylcholine (1-16:0, 2-16:1) transport, ER membrane-lipid particle, no gene assigned.
- phosphatidylcholine (1-16:1, 2-16:1) [endoplasmic reticulum membrane] ⇌ phosphatidylcholine (1-16:1, 2-16:1) [lipid particle]. phosphatidylcholine (1-16:1, 2-16:1) transport, ER membrane-lipid particle, no gene assigned.
- phosphatidylcholine (1-18:0, 2-16:1) [endoplasmic reticulum membrane] ⇌ phosphatidylcholine (1-18:0, 2-16:1) [lipid particle]. phosphatidylcholine (1-18:0, 2-16:1) transport, ER membrane-lipid particle, no gene assigned.
- phosphatidylcholine (1-18:1, 2-16:1) [endoplasmic reticulum membrane] ⇌ phosphatidylcholine (1-18:1, 2-16:1) [lipid particle]. phosphatidylcholine (1-18:1, 2-16:1) transport, ER membrane-lipid particle, no gene assigned.
- phosphatidylcholine (1-16:0, 2-18:1) [endoplasmic reticulum membrane] ⇌ phosphatidylcholine (1-16:0, 2-18:1) [lipid particle]. phosphatidylcholine (1-16:0, 2-18:1) transport, ER membrane-lipid particle, no gene assigned.
- phosphatidylcholine (1-16:1, 2-18:1) [endoplasmic reticulum membrane] ⇌ phosphatidylcholine (1-16:1, 2-18:1) [lipid particle]. phosphatidylcholine (1-16:1, 2-18:1) transport, ER membrane-lipid particle, no gene assigned.
- phosphatidylcholine (1-18:0, 2-18:1) [endoplasmic reticulum membrane] ⇌ phosphatidylcholine (1-18:0, 2-18:1) [lipid particle]. phosphatidylcholine (1-18:0, 2-18:1) transport, ER membrane-lipid particle, no gene assigned.
- phosphatidylcholine (1-18:1, 2-18:1) [endoplasmic reticulum membrane] ⇌ phosphatidylcholine (1-18:1, 2-18:1) [lipid particle]. phosphatidylcholine (1-18:1, 2-18:1) transport, ER membrane-lipid particle, no gene assigned.